Regulon: NrdR regulon
Species: Ralstonia solanacearum GMI1000
Database: RegPrecise 3
Biological process: Deoxyribonucleotide biosynthesis
Effector: Deoxyribonucleotides
Regulator family: NrdR
Regulator locus tag: RS05125
Regulog: NrdR - Ralstonia
Regulator type: Transcription factor
Regulation mode: repressor
Size: 5 genes in 2 operons
Method: comparative genomics reconstruction; positions are relative to the first gene's start codon

Regulated operons:
Operon nrdA-nrdB
  Sites: CCACTATACTTAGTGC at -220 (score 3.7); ACACTAGATATAGTGG at -189 (score 5.3)
  nrdA (RSc2805): Ribonucleotide reductase of class Ia (aerobic), alpha subunit (EC 1.17.4.1)
  nrdB (RSc2804): Ribonucleotide reductase of class Ia (aerobic), beta subunit (EC 1.17.4.1)
Operon nrdD-RSp0964-nrdG
  Sites: CCACAACATCTAGTGC at -50 (score 4.6); CCACTATATGGAGTAC at -19 (score 3.9)
  nrdD (RSp0963): Ribonucleotide reductase of class III (anaerobic), large subunit (EC 1.17.4.2)
  RSp0964 (RS02295): hypothetical protein
  nrdG (RSp0965): Ribonucleotide reductase of class III (anaerobic), activating protein (EC 1.97.1.4)
